Siroheme biosynthesis in Bacillus subtilis (strain 168)

Class: Porphyrin-containing compound metabolism

Sub-pathway: precorrin-2 from uroporphyrinogen III
Step 1 of 1: Uroporphyrinogen-III C-methyltransferase, gene sumT (BSU15610), UniProt O34744, EC 2.1.1.107
  uroporphyrinogen III + 2 S-adenosyl-L-methionine => precorrin-2 + 2 S-adenosyl-L-homocysteine + H(+) [RHEA:32459]
  Function: Catalyzes the two successive C-2 and C-7 methylation reactions involved in the conversion of uroporphyrinogen III to precorrin-2 via the intermediate formation of precorrin-1. It is a step in the biosynthesis of both cobalamin (vitamin B12) and siroheme.
  Evidence for the pathway: by similarity

Sub-pathway: sirohydrochlorin from precorrin-2
Step 1 of 1: Precorrin-2 dehydrogenase, gene sirC (BSU15630), UniProt O34813, EC 1.3.1.76
  precorrin-2 + NAD(+) = sirohydrochlorin + NADH + 2 H(+) [RHEA:15613]

Sub-pathway: siroheme from sirohydrochlorin
Step 1 of 1: Sirohydrochlorin ferrochelatase, gene sirB (BSU15620), UniProt O34632, EC 4.99.1.4
  siroheme + 2 H(+) = sirohydrochlorin + Fe(2+) [RHEA:24360]
